# UDP-D-glucuronate + G00156 <=> UDP + G00157
KEGG reaction R05928

Equation
UDP-D-glucuronate + G00156 <=> UDP + G00157

Pathways
* Glycosaminoglycan biosynthesis - chondroitin sulfate / dermatan sulfate (map00532)
* Glycosaminoglycan biosynthesis - heparan sulfate / heparin (map00534)
* Metabolic pathways (map01100)

Modules
* Glycosaminoglycan biosynthesis, linkage tetrasaccharide (M00057)

Enzymes
* galactosylgalactosylxylosylprotein 3-beta-glucuronosyltransferase (EC 2.4.1.135)

Orthologs
* galactosylgalactosylxylosylprotein 3-beta-glucuronosyltransferase 3 (B3GAT3, K10158): human B3GAT3

Comment
* Same as: R04607

Cross-references
* RHEA: 24171
